Neuron in Alzheimer’s disease
The Relationship between Iron Dyshomeostasis and Amyloidogenesis in Alzheimer’s Disease: Two Sides of the Same Coin. Douglas G. Peters, et al. Neurobiol Dis. ;81:49-65. PMC4672943, Figure 3

The neuron in Alzheimer’s disease. A) Tf binds to TfR1 with augmentation through HFE interaction. Clathrin coat mediated endocytosis occurs, releasing ferrous iron into the cytoplasm via STEAP-3 reductase and DMT1 present in the endosome. Tf and TfR1 are recycled back the cell surface for further Tf binding. B) Under healthy conditions soluble tau traffics APP to the membrane where it acts to stabilize ferroportin for iron export,. C) PrPc increases Non-Transferrin-Binding-Iron (NTBI) uptake by acting as a ferrireductase and increasing ferrous iron near the exoplasmic cell membrane. In AD PrPC binding to amyloid oligomers disinhibits tau expression via the FYN pathway leading to increased APP expression at the cell surface. FYN activation also causes reduced NMDA expression, which leads to synapse dysfunction and cell death. D) Increased cell membrane cholesterol causes elevated β-secretase activity, which promotes Aβ42 levels along the amyloidogenic pathway. E) Mitochondrial proteins help to store and reduce excessive oxidation from the TCA cycle. Mitochondrial dysfunction is hypothesized to increase the labile iron pool. F) High extracellular iron leads to the influx of iron into the neuron via Ca2+ channels, leading to toxicity. G) Ischemia leads to hypoxia mediated HIF and IRP alterations; TfR1 expression is elevated and ferroportin expression is decreased leading to increased iron intake and ROS/RNS production,. H) Iron induced pTau aggregation throughout the neuron leads to microtubule destabilization and Aβ toxicity,.

Text mining of the figure suggests these Homo sapiens genes: HIF1A, GRIN2C, IREB2, FYN, ACO1, GRIN2D, GRIN2A, GRIN2B, GRIN3A, GRIN3B, GRIN1
